UMP biosynthesis via salvage pathway in Pseudomonas putida (strain ATCC 47054 / DSM 6125 / CFBP 8728 / NCIMB 11950 / KT2440)

Class: Pyrimidine metabolism

Sub-pathway: UMP from uracil
Step 1 of 1: Uracil phosphoribosyltransferase, gene upp (PP_0746), UniProt Q88PV2, EC 2.4.2.9
  UMP + diphosphate = 5-phospho-alpha-D-ribose 1-diphosphate + uracil [RHEA:13017]
  Cofactors: Mg(2+)
  Regulation: Allosterically activated by GTP.
  Evidence for the pathway: by sequence model
